Curated chemical-gene interactions, Comparative Toxicogenomics Database
Organism: Homo sapiens

Interactions in context:
- APP protein mutant form results in decreased abundance of the compound (PMID 39172838)
- PF-06840003 inhibits the reaction [APP protein mutant form results in decreased abundance of the compound] (PMID 39172838)

Effects on cell and tissue processes:
- [sodium arsenite affects carbohydrate metabolic process] which results in decreased abundance of the compound, in Hep G2 Cells (PMID 38734222)

Compound: fructose-6-phosphate (MeSH C027618)
